rn00471 in Corynebacterium striatum
Subsystem of iCstrKCNa01FB23 (BioModels MODEL2304270005), a genome-scale metabolic model of Corynebacterium striatum. It holds 3 reactions and 3 genes.

- D-Glutamate ⇌ L-Glutamate in the cytosol. Glutamate racemase (EC 5.1.1.3), encoded by WP_086890800. Rhea 12813, 12814; KEGG R00260; MetaNetX MNXR31606.
- L-Alanine + ATP + UDP-N-acetylmuramate → ADP + H+ + Phosphate + UDP-N-acetylmuramoyl-L-alanine in the cytosol. UDP-N-acetylmuramoyl-L-alanine synthetase (EC 6.3.2.8), encoded by WP_086891063. Rhea 23372, 23373; KEGG R03193; MetaNetX MNXR55986.
- ATP + D-Glutamate + UDP-N-acetylmuramoyl-L-alanine → ADP + H+ + Phosphate + UDP-N-acetylmuramoyl-L-alanyl-D-glutamate in the cytosol. UDP-N-acetylmuramoyl-L-alanyl-D-glutamate synthetase (EC 6.3.2.9), encoded by WP_086891060. Rhea 16429, 16430; KEGG R02783; MetaNetX MNXR5205.